A KEGG ortholog group

Name of this ortholog: small nucleolar RNA SNORD101
KEGG ortholog K27122
Symbol: SNORD101, U101, snoR60

Genes in model organisms
* Homo sapiens (human): SNORD101
* Mus musculus (house mouse): Gm23130
* Arabidopsis thaliana (thale cress): U60.2F, U60.1F
* Rattus norvegicus (rat): Snord101
